phyh, phytanoyl-CoA 2-hydroxylase (Danio rerio)
===============================================

Lipid-related gene in the LIPID MAPS Proteome Database (LMP011956). Gene ID 550521. UniProt Q5RHY0.

Synonyms: zgc:110203
KEGG pathways: Peroxisome
Reactome pathways: Alpha-oxidation of phytanate; Metabolism; Metabolism of lipids and lipoproteins; Peroxisomal lipid metabolism
Domains: Phytanoyl-CoA dioxygenase